Reaction: UDP-N-acetyl-alpha-D-galactosamine + tripeptide = UDP + N-Acetyl-alpha-D-galactosaminyl-polypeptide
Not balanced or not checked.

The same reaction in each source database:
- SABIO-RK: UDP-N-acetyl-D-galactosamine + Polypeptide = UDP + N-Acetyl-D-galactosaminyl-polypeptide
- ModelSEED: UDP-N-acetyl-D-galactosamine + Polypeptide = UDP + N-Acetyl-D-galactosaminyl-polypeptide

Names: UDP-N-acetyl-D-galactosamine:polypeptide N-acetylgalactosaminyl transferase; R02183; UDP-N-acetyl-D-galactosamine:polypeptide N-acetylgalactosaminyl; polypeptide N-acetylgalactosaminyltransferase
EC numbers: 2.4.1.41 (polypeptide N-acetylgalactosaminyltransferase)
Source identifiers: SABIO-RK 2156, ModelSEED rxn06116
MetaNetX MNXR147550
